Matrix metalloproteinase-16 (gene MMP16, UniProt P51512, HMDBP07805, locus 8q21.3); also called MMP-16, MMP-X2, MT-MMP 3, MT3-MMP, MT3MMP, MTMMP3, Membrane-type matrix metalloproteinase 3, Membrane-type-3 matrix metalloproteinase

Organism: Homo sapiens
EC: 3.4.24.-
Location: extracellular space; extracellular matrix; Cell surface; Isoform Short:Secreted
General function: Involved in metalloendopeptidase activity
Specific function: Endopeptidase that degrades various components of the extracellular matrix, such as collagen type III and fibronectin. Activates progelatinase A. Involved in the matrix remodeling of blood vessels. Isoform short cleaves fibronectin and also collagen type III, but at lower rate. It has no effect on type I, II, IV and V collagen. However, upon interaction with CSPG4, it may be involved in degradation and invasion of type I collagen by melanoma cells
Domains: Hemopexin (PF00045), Peptidase_M10 (PF00413), PG_binding_1 (PF01471), DUF3377 (PF11857)

Associated metabolites:
Calcium; Marimastat (PMID 10852638, 10669951)

Gene Ontology:
Component: extracellular matrix; extracellular region part
Function: cation binding; metalloendopeptidase activity; endopeptidase activity; metallopeptidase activity; peptidase activity, acting on l-amino acid peptides; peptidase activity; calcium ion binding; zinc ion binding; transition metal ion binding; hydrolase activity; catalytic activity; binding; metal ion binding; ion binding
Process: macromolecule metabolic process; metabolic process; protein metabolic process; proteolysis

References:
PMID 14702039, PMID 15489334, PMID 18083107, PMID 7559440, PMID 9396633, PMID 9092507, PMID 11278606